CRYGEP (Homo sapiens): relations recorded in Comparative Toxicogenomics Database
This database curates links between chemicals and genes. Its gene-to-gene pairs are inferred by rule, often only because both genes are linked to the same chemical, so the cited papers may not show a direct effect.

CRYGEP has its expression controlled by BRCA1 [PMID 25522274].
CRYGEP is affected by entinostat [PMID 26272509].